Reaction: UDP (MNXM1102128) + Delphinidin 5-O-beta-D-glucoside 3-O-beta-D-sambubioside (MNXM1368839) = UDP-alpha-D-glucose (MNXM1364019) + delphinidin 3-O-beta-D-sambubioside (MNXM1368874)
Mass and charge balanced.
Compounds:
- UDP (MNXM1102128; chebi:58223), C9H11N2O12P2, charge -3, SMILES O=C1C=CN([C@@H]2O[C@H](COP(=O)([O-])OP(=O)([O-])[O-])[C@@H](O)[C@H]2O)C(=O)N1
- Delphinidin 5-O-beta-D-glucoside 3-O-beta-D-sambubioside (MNXM1368839; seedM:cpd31140), C32H38O21, charge 0, SMILES O=C1C=C2OC(C3=CC(O)=C(O)C(O)=C3)=C(O[C@@H]3O[C@H](CO)[C@@H](O)[C@H](O)[C@H]3O[C@@H]3OC[C@@H](O)[C@H](O)[C@H]3O)C=C2C(O[C@@H]2O[C@H](CO)[C@@H](O)[C@H](O)[C@H]2O)=C1
- UDP-alpha-D-glucose (MNXM1364019; chebi:58885), C15H22N2O17P2, charge -2, SMILES O=C1C=CN([C@@H]2O[C@H](COP(=O)([O-])OP(=O)([O-])O[C@H]3O[C@H](CO)[C@@H](O)[C@H](O)[C@H]3O)[C@@H](O)[C@H]2O)C(=O)N1
- delphinidin 3-O-beta-D-sambubioside (MNXM1368874; metacycM:CPD-18092), C26H27O16, charge -1, SMILES O=C1C=C([O-])C=C2OC(C3=CC(O)=C(O)C(O)=C3)=C(O[C@@H]3O[C@H](CO)[C@@H](O)[C@H](O)[C@H]3O[C@@H]3OC[C@@H](O)[C@H](O)[C@H]3O)C=C12

The same reaction in each source database:
- ModelSEED: UDP-glucose + Delphinidin 3-O-beta-D-sambubioside = UDP + Delphinidin 5-O-beta-D-glucoside 3-O-beta-D-sambubioside

Names: UDP-alpha-D-glucose:delphinidin-3-O-beta-D-sambubioside 5-O-glucosyltransferase

Source identifiers: ModelSEED rxn40135
MetaNetX MNXR197597
